Isoxazoles
Homo sapiens, Comparative Toxicogenomics Database, MeSH D007555

Isoxazoles analog results in decreased activity of protein:
- CYP3A4 (PMID 21924250)
- TGM2 (PMID 15850984)

Isoxazoles results in increased expression of mRNA:
- MEF2C, PPARGC1A (PMID 24290359)

Isoxazoles results in increased activity of protein:
- NR1I2, NR1I3 (PMID 26187274)

Isoxazoles analog affects the activity of protein:
- CYP2B6 (PMID 21924250)

Isoxazoles analog results in increased expression of mRNA:
- CYP2B6 (PMID 21924250)

Isoxazoles analog results in increased activity of protein:
- NR1I3 (PMID 21924250)

Interactions in context:
- Isoxazoles analog promotes the reaction [NR1I3 protein modified form binds to NCOA1 protein] (PMID 21924250)

Effects on cell and tissue processes:
- Isoxazoles inhibits the reaction [[Maneb promotes the reaction [SNCA gene mutant form results in increased susceptibility to Paraquat]] which results in increased apoptotic process], in Dopaminergic Neurons, Cells, Cultured (PMID 24290359)
- Isoxazoles inhibits the reaction [[Paraquat promotes the reaction [SNCA gene mutant form results in increased susceptibility to Maneb]] which results in increased apoptotic process], in Dopaminergic Neurons, Cells, Cultured (PMID 24290359)
- Isoxazoles inhibits the reaction [[SNCA gene mutant form results in increased susceptibility to Rotenone] which results in increased apoptotic process], in Dopaminergic Neurons, Cells, Cultured (PMID 24290359)
- Isoxazoles results in increased cell death, in HeLa Cells (PMID 26776669)
